Pathway: S-adenosyl-L-methionine biosynthesis
Organism: Borreliella afzelii (strain PKo) (Borrelia afzelii)

Class: Amino-acid biosynthesis

Sub-pathway: S-adenosyl-L-methionine from L-methionine
Step 1 of 1: S-adenosylmethionine synthase, gene metK (BAPKO_0385), UniProt Q0SND7, EC 2.5.1.6
  L-methionine + ATP + H2O = S-adenosyl-L-methionine + phosphate + diphosphate [RHEA:21080]
  Cofactors: Mg(2+), K(+)
  Location: Cytoplasm
  Evidence for the pathway: by sequence model
